Organism: Bradyrhizobium diazoefficiens (strain JCM 10833 / BCRC 13528 / IAM 13628 / NBRC 14792 / USDA 110)

Sub-pathway: protoheme from protoporphyrin-IX
Step 1 of 1: Ferrochelatase, gene hemH (bll7752), UniProt P28602, EC 4.98.1.1
  heme b + 2 H(+) = protoporphyrin IX + Fe(2+) [RHEA:22584]
  Location: Cytoplasm
  Function: Catalyzes the ferrous insertion into protoporphyrin IX. Essential for normal nodule development.
  Evidence for the pathway: by sequence model

Pathway: protoheme biosynthesis (porphyrin-containing compound metabolism) in Bradyrhizobium diazoefficiens (strain JCM 10833 / BCRC 13528 / IAM 13628 / NBRC 14792 / USDA 110).
